SynGO synapse annotation of Rala
GO-CAM causal activity model. Organism: Rattus norvegicus.
Rationale: Activation of NMDAR causes activation of RalA which in turn binds and translocates RalBP1 to dendritic spines. This causes endocytosis of the GluR2 subunit of the AMPAR complex and subsequent LTD state. Additionally, RalA itself is involved in maintaining basal levels of AMPAR by inhibiting basal AMPAR endocytosis in a GTP-independent manner.. Experimental description: Cultured hippocampal neurons were prepared from embryonic day 18 rat brain.

Annotated activities:
1. activity of Rala [RNAi, cell-based assay, confocal microscopy, direct assay, immunodetection assay, knockout, over expression analysis, patch-clamp recording, pharmacological assay: PMID 19823667]
   part of: regulation of postsynaptic neurotransmitter receptor internalization (occurs in hippocampal formation) [PMID 19823667]

2. activity of Rala [RNAi, cell-based assay, confocal microscopy, direct assay, immunodetection assay, knockout, over expression analysis, patch-clamp recording, pharmacological assay: PMID 19823667]
   part of: regulation of postsynaptic neurotransmitter receptor internalization (occurs in Schaffer collateral - CA1 synapse) [PMID 19823667]

Gene products: Rala